Reaction: (8Z,11Z,14Z)-eicosatrienoyl-CoA (MNXM1104037) + cholesterol (MNXM726122) = cholesteryl (8Z,11Z,14Z)-eicosatrienoate (MNXM45914) + CoA (MNXM727276)
Mass and charge balanced.
Compounds:
- (8Z,11Z,14Z)-eicosatrienoyl-CoA (MNXM1104037; chebi:74264), C41H64N7O17P3S, charge -4, SMILES CCCCC/C=C\C/C=C\C/C=C\CCCCCCC(=O)SCCNC(=O)CCNC(=O)[C@H](O)C(C)(C)COP(=O)([O-])OP(=O)([O-])OC[C@H]1O[C@@H](N2C=NC3=C2N=CN=C3N)[C@H](O)[C@@H]1OP(=O)([O-])[O-]
- cholesterol (MNXM726122; chebi:16113), C27H46O, charge 0, SMILES CC(C)CCC[C@@H](C)[C@H]1CC[C@H]2[C@@H]3CC=C4C[C@@H](O)CC[C@]4(C)[C@H]3CC[C@]12C
- cholesteryl (8Z,11Z,14Z)-eicosatrienoate (MNXM45914; chebi:84346), C47H78O2, charge 0, SMILES CCCCC/C=C\C/C=C\C/C=C\CCCCCCC(=O)O[C@H]1CC[C@@]2(C)C(=CC[C@H]3[C@@H]4CC[C@H]([C@H](C)CCCC(C)C)[C@@]4(C)CC[C@@H]32)C1
- CoA (MNXM727276; chebi:57287), C21H32N7O16P3S, charge -4, SMILES CC(C)(COP(=O)([O-])OP(=O)([O-])OC[C@H]1O[C@@H](N2C=NC3=C2N=CN=C3N)[C@H](O)[C@@H]1OP(=O)([O-])[O-])[C@@H](O)C(=O)NCCC(=O)NCCS

The same reaction in each source database:
- BiGG: Coenzyme A + Cholest-5-En-3Beta-Yl (8Z,11Z,14Z-Eicosatrienoate) = Chsterol c + Dihomo-gamma-linolenyl coenzyme A
- VMH: cholesterol + dihomo-gamma-linolenyl coenzyme A => Coenzyme A + Cholest-5-En-3Beta-Yl (8Z,11Z,14Z-Eicosatrienoate)

Names: Acyl Coenzyme A:Cholesterol O-Acyltransferase

Source identifiers: BiGG HMR_3675, VMH HMR_3675
MetaNetX MNXR158759
